nitrate reduction II (assimilatory) (MetaCyc pathway; reactions matched in BKMS-react)

- ferredoxin-nitrite reductase (EC 1.7.7.1) [Arabidopsis thaliana NIR1]; assimilatory sulfite reductase (ferredoxin) (EC 1.8.7.1) [Arabidopsis thaliana SIR]; no enzyme assigned: NH3 + 2 H2O + 3 oxidized ferredoxin = nitrite + 3 reduced ferredoxin + 7 H+
   note: natural substrates
   ids: KEGG R00790; MetaCyc FERREDOXIN--NITRITE-REDUCTASE-RXN; SABIO-RK 1137; BRENDA BR36987
- xanthine oxidase (EC 1.17.3.2) [Homo sapiens XDH; Mus musculus Xdh]; nitrate reductase (NADH) (EC 1.7.1.1) [Arabidopsis thaliana NIA1, NIA2]; Nitrate reductase [NAD(P)H] (EC 1.7.1.2); nitrate reductase (NADPH) (EC 1.7.1.3): nitrite + NAD+ + H2O = nitrate + NADH + H+
   note: NADP+ (ec 1.7.1.2, see R00796); natural substrates
   ids: KEGG R00794; MetaCyc NITRATE-REDUCTASE-NADH-RXN,NITRATE-REDUCTASE-NADPORNOPH-RXN_WOP; BRENDA BR22625_WOP
Gene names in square brackets are Swiss-Prot proteins with that EC number.